Glycerophospholipid Metabolism in Escherichia coli O111:H- str. 11128 (part 2 of 2)
Subsystem of iECO111_1330, a genome-scale metabolic model of Escherichia coli O111:H- str. 11128. It holds 246 reactions and 24 genes.

reaction | equation | compartment | EC | gene rule | PMID
ALR4x: Aldose reductase (acetol) | Acetol cytosol + H+ + NADH → (R)-Propane-1,2-diol + NAD+ | cytosol | - | gldA | -
GPDDA1: Glycerophosphodiester phosphodiesterase (Glycerophosphocholine) | Sn-Glycero-3-phosphocholine + H2O → Choline + Glycerol 3-phosphate + H+ | cytosol | 3.1.4.46, 3.1.4.2 | ugpQ | -
GPDDA1pp: Glycerophosphodiester phosphodiesterase (Glycerophosphocholine) | Sn-Glycero-3-phosphocholine + H2O → Choline + Glycerol 3-phosphate + H+ | periplasm | 3.1.4.46, 3.1.4.2 | glpQ | -
GPDDA3: Glycerophosphodiester phosphodiesterase (Glycerophosphoserine) | Glycerophosphoserine + H2O → Glycerol 3-phosphate + H+ + L-Serine | cytosol | 3.1.4.46 | ugpQ | -
GPDDA3pp: Glycerophosphodiester phosphodiesterase (Glycerophosphoserine) | Glycerophosphoserine + H2O → Glycerol 3-phosphate + H+ + L-Serine | periplasm | 3.1.4.46 | glpQ | -
GPDDA5: Glycerophosphodiester phosphodiesterase (Glycerophosphoinositol) | Sn-Glycero-3-phospho-1-inositol + H2O → Glycerol 3-phosphate + H+ + Myo-Inositol | cytosol | 3.1.4.44 | ugpQ | -
GPDDA5pp: Glycerophosphodiester phosphodiesterase (Glycerophosphoinositol) | Sn-Glycero-3-phospho-1-inositol + H2O → Glycerol 3-phosphate + H+ + Myo-Inositol | periplasm | 3.1.4.44 | glpQ | -
LPLIPAL2A120: Lysophospholipase L2 (2-acylglycerophosphotidate, n-C12:0) | 2-dodecanoyl-sn-glycerol 3-phosphate + H2O → Dodecanoate (n-C12:0) + Glycerol 3-phosphate + 2 H+ | cytosol | 3.1.1.5 | pldB | -
LPLIPAL2A140: Lysophospholipase L2 (2-acylglycerophosphotidate, n-C14:0) | 2-tetradecanoyl-sn-glycerol 3-phosphate + H2O → Glycerol 3-phosphate + 2 H+ + Tetradecanoate (n-C14:0) | cytosol | 3.1.1.5 | pldB | -
LPLIPAL2A141: Lysophospholipase L2 (2-acylglycerophosphotidate, n-C14:1) | 2-tetradec-7-enoyl-sn-glycerol 3-phosphate + H2O → Glycerol 3-phosphate + 2 H+ + Tetradecenoate (n-C14:1) | cytosol | 3.1.1.5 | pldB | -
LPLIPAL2A160: Lysophospholipase L2 (2-acylglycerophosphotidate, n-C16:0) | 2-hexadecanoyl-sn-glycerol 3-phosphate + H2O → Glycerol 3-phosphate + 2 H+ + Hexadecanoate (n-C16:0) | cytosol | 3.1.1.5 | pldB | -
LPLIPAL2A161: Lysophospholipase L2 (2-acylglycerophosphotidate, n-C16:1) | 2-hexadec-9-enoyl-sn-glycerol 3-phosphate + H2O → Glycerol 3-phosphate + 2 H+ + Hexadecenoate (n-C16:1) | cytosol | - | pldB | -
LPLIPAL2A180: Lysophospholipase L2 (2-acylglycerophosphotidate, n-C18:0) | 2-octadecanoyl-sn-glycerol 3-phosphate + H2O → Glycerol 3-phosphate + 2 H+ + Octadecanoate (n-C18:0) | cytosol | 3.1.1.5 | pldB | -
LPLIPAL2A181: Lysophospholipase L2 (2-acylglycerophosphotidate, n-C18:1) | 2-octadec-11-enoyl-sn-glycerol 3-phosphate + H2O → Glycerol 3-phosphate + 2 H+ + Octadecenoate (n-C18:1) | cytosol | - | pldB | -
LPLIPAL2E120: Lysophospholipase L2 (2-acylglycerophosphoethanolamine, n-C12:0) | 2-Acyl-sn-glycero-3-phosphoethanolamine (n-C12:0) + H2O → Dodecanoate (n-C12:0) + Sn-Glycero-3-phosphoethanolamine + H+ | cytosol | - | pldB | -
LPLIPAL2E140: Lysophospholipase L2 (2-acylglycerophosphoethanolamine, n-C14:0) | 2-Acyl-sn-glycero-3-phosphoethanolamine (n-C14:0) + H2O → Sn-Glycero-3-phosphoethanolamine + H+ + Tetradecanoate (n-C14:0) | cytosol | - | pldB | -
LPLIPAL2E141: Lysophospholipase L2 (2-acylglycerophosphoethanolamine, n-C14:1) | 2-Acyl-sn-glycero-3-phosphoethanolamine (n-C14:1) + H2O → Sn-Glycero-3-phosphoethanolamine + H+ + Tetradecenoate (n-C14:1) | cytosol | - | pldB | -
LPLIPAL2E160: Lysophospholipase L2 (2-acylglycerophosphoethanolamine, n-C16:0) | 2-Acyl-sn-glycero-3-phosphoethanolamine (n-C16:0) + H2O → Sn-Glycero-3-phosphoethanolamine + H+ + Hexadecanoate (n-C16:0) | cytosol | 3.1.1.5 | pldB | -
LPLIPAL2E161: Lysophospholipase L2 (2-acylglycerophosphoethanolamine, n-C16:1) | 2-Acyl-sn-glycero-3-phosphoethanolamine (n-C16:1) + H2O → Sn-Glycero-3-phosphoethanolamine + H+ + Hexadecenoate (n-C16:1) | cytosol | - | pldB | -
LPLIPAL2E180: Lysophospholipase L2 (2-acylglycerophosphoethanolamine, n-C18:0) | 2-Acyl-sn-glycero-3-phosphoethanolamine (n-C18:0) + H2O → Sn-Glycero-3-phosphoethanolamine + H+ + Octadecanoate (n-C18:0) | cytosol | 3.1.1.5 | pldB | -
LPLIPAL2E181: Lysophospholipase L2 (2-acylglycerophosphoethanolamine, n-C18:1) | 2-Acyl-sn-glycero-3-phosphoethanolamine (n-C18:1) + H2O → Sn-Glycero-3-phosphoethanolamine + H+ + Octadecenoate (n-C18:1) | cytosol | - | pldB | -
LPLIPAL2G120: Lysophospholipase L2 (2-acylglycerophosphoglycerol, n-C12:0) | 2-Acyl-sn-glycero-3-phosphoglycerol (n-C12:0) + H2O → Dodecanoate (n-C12:0) + Glycerophosphoglycerol + H+ | cytosol | - | pldB | -
LPLIPAL2G140: Lysophospholipase L2 (2-acylglycerophosphoglycerol, n-C14:0) | 2-Acyl-sn-glycero-3-phosphoglycerol (n-C14:0) + H2O → Glycerophosphoglycerol + H+ + Tetradecanoate (n-C14:0) | cytosol | - | pldB | -
LPLIPAL2G141: Lysophospholipase L2 (2-acylglycerophosphoglycerol, n-C14:1) | 2-Acyl-sn-glycero-3-phosphoglycerol (n-C14:1) + H2O → Glycerophosphoglycerol + H+ + Tetradecenoate (n-C14:1) | cytosol | - | pldB | -
LPLIPAL2G160: Lysophospholipase L2 (2-acylglycerophosphoglycerol, n-C16:0) | 2-Acyl-sn-glycero-3-phosphoglycerol (n-C16:0) + H2O → Glycerophosphoglycerol + H+ + Hexadecanoate (n-C16:0) | cytosol | - | pldB | -
LPLIPAL2G161: Lysophospholipase L2 (2-acylglycerophosphoglycerol, n-C16:1) | 2-Acyl-sn-glycero-3-phosphoglycerol (n-C16:1) + H2O → Glycerophosphoglycerol + H+ + Hexadecenoate (n-C16:1) | cytosol | - | pldB | -
LPLIPAL2G180: Lysophospholipase L2 (2-acylglycerophosphoglycerol, n-C18:0) | 2-Acyl-sn-glycero-3-phosphoglycerol (n-C18:0) + H2O → Glycerophosphoglycerol + H+ + Octadecanoate (n-C18:0) | cytosol | - | pldB | -
LPLIPAL2G181: Lysophospholipase L2 (2-acylglycerophosphoglycerol, n-C18:1) | 2-Acyl-sn-glycero-3-phosphoglycerol (n-C18:1) + H2O → Glycerophosphoglycerol + H+ + Octadecenoate (n-C18:1) | cytosol | - | pldB | -
PLIPA2E120pp: Phospholipase A2 (phosphatidylethanolamine, n-C12:0) (periplasm) | H2O + Phosphatidylethanolamine (didodecanoyl, n-C12:0) → 1-Acyl-sn-glycero-3-phosphoethanolamine (n-C12:0) + Dodecanoate (n-C12:0) + H+ | periplasm | - | pldA | -
LPLIPAL1E120pp: Lysophospholipase L1 (2-acylglycerophosphoethanolamine, n-C12:0) (periplasm) | 1-Acyl-sn-glycero-3-phosphoethanolamine (n-C12:0) + H2O → Dodecanoate (n-C12:0) + Sn-Glycero-3-phosphoethanolamine + H+ | periplasm | - | tesA | -
GPDDA2pp: Glycerophosphodiester phosphodiesterase (Glycerophosphoethanolamine) | Sn-Glycero-3-phosphoethanolamine + H2O → Ethanolamine + Glycerol 3-phosphate + H+ | periplasm | 3.1.4.46, 3.1.4.2 | glpQ | -
PLIPA2E140pp: Phospholipase A2 (phosphatidylethanolamine, n-C14:0) (periplasm) | H2O + Phosphatidylethanolamine (ditetradecanoyl, n-C14:0) → 1-Acyl-sn-glycero-3-phosphoethanolamine (n-C14:0) + H+ + Tetradecanoate (n-C14:0) | periplasm | - | pldA | -
LPLIPAL1E140pp: Lysophospholipase L1 (2-acylglycerophosphoethanolamine, n-C14:0) (periplasm) | 1-Acyl-sn-glycero-3-phosphoethanolamine (n-C14:0) + H2O → Sn-Glycero-3-phosphoethanolamine + H+ + Tetradecanoate (n-C14:0) | periplasm | - | tesA | -
PLIPA2E141pp: Phospholipase A2 (phosphatidylethanolamine, n-C14:1) (periplasm) | H2O + Phosphatidylethanolamine (ditetradec-7-enoyl, n-C14:1) → 1-Acyl-sn-glycero-3-phosphoethanolamine (n-C14:1) + H+ + Tetradecenoate (n-C14:1) | periplasm | - | pldA | -
LPLIPAL1E141pp: Lysophospholipase L1 (2-acylglycerophosphoethanolamine, n-C14:1) (periplasm) | 1-Acyl-sn-glycero-3-phosphoethanolamine (n-C14:1) + H2O → Sn-Glycero-3-phosphoethanolamine + H+ + Tetradecenoate (n-C14:1) | periplasm | - | tesA | -
PLIPA2E160pp: Phospholipase A2 (phosphatidylethanolamine, n-C16:0) (periplasm) | H2O + Phosphatidylethanolamine (dihexadecanoyl, n-C16:0) → 1-Acyl-sn-glycero-3-phosphoethanolamine (n-C16:0) + H+ + Hexadecanoate (n-C16:0) | periplasm | - | pldA | -
LPLIPAL1E160pp: Lysophospholipase L1 (2-acylglycerophosphoethanolamine, n-C16:0) (periplasm) | 1-Acyl-sn-glycero-3-phosphoethanolamine (n-C16:0) + H2O → Sn-Glycero-3-phosphoethanolamine + H+ + Hexadecanoate (n-C16:0) | periplasm | - | tesA | -
PLIPA2E161pp: Phospholipase A2 (phosphatidylethanolamine, n-C16:1) (periplasm) | H2O + Phosphatidylethanolamine (dihexadec-9enoyl, n-C16:1) → 1-Acyl-sn-glycero-3-phosphoethanolamine (n-C16:1) + H+ + Hexadecenoate (n-C16:1) | periplasm | - | pldA | -
LPLIPAL1E161pp: Lysophospholipase L1 (2-acylglycerophosphoethanolamine, n-C16:1) (periplasm) | 1-Acyl-sn-glycero-3-phosphoethanolamine (n-C16:1) + H2O → Sn-Glycero-3-phosphoethanolamine + H+ + Hexadecenoate (n-C16:1) | periplasm | - | tesA | -
PLIPA2E180pp: Phospholipase A2 (phosphatidylethanolamine, n-C18:0) (periplasm) | H2O + Phosphatidylethanolamine (dioctadecanoyl, n-C18:0) → 1-Acyl-sn-glycero-3-phosphoethanolamine (n-C18:0) + H+ + Octadecanoate (n-C18:0) | periplasm | - | pldA | -
LPLIPAL1E180pp: Lysophospholipase L1 (2-acylglycerophosphoethanolamine, n-C18:0) (periplasm) | 1-Acyl-sn-glycero-3-phosphoethanolamine (n-C18:0) + H2O → Sn-Glycero-3-phosphoethanolamine + H+ + Octadecanoate (n-C18:0) | periplasm | - | tesA | -
PLIPA2E181pp: Phospholipase A2 (phosphatidylethanolamine, n-C18:1) (periplasm) | H2O + Phosphatidylethanolamine (dioctadec-11-enoyl, n-C18:1) → 1-Acyl-sn-glycero-3-phosphoethanolamine (n-C18:1) + H+ + Octadecenoate (n-C18:1) | periplasm | - | pldA | -
LPLIPAL1E181pp: Lysophospholipase L1 (2-acylglycerophosphoethanolamine, n-C18:1) (periplasm) | 1-Acyl-sn-glycero-3-phosphoethanolamine (n-C18:1) + H2O → Sn-Glycero-3-phosphoethanolamine + H+ + Octadecenoate (n-C18:1) | periplasm | - | tesA | -
PGPP120pp: Phosphatidylglycerol phosphate phosphatase (periplasm, n-C14:0) | H2O + Phosphatidylglycerophosphate (didodecanoyl, n-C12:0) → Phosphatidylglycerol (didodecanoyl, n-C12:0) + Phosphate | periplasm | 3.1.3.27 | pgpA or pgpB | -
CLPNS120pp: Cardiolipin synthase (periplasmic, n-C12:0) | 2 Phosphatidylglycerol (didodecanoyl, n-C12:0) ⇌ Cardiolipin (tetradodecanoyl, n-C12:0) + Glycerol | periplasm | - | ybhO or cls | -
CLPNH120pp: Cardiolipin hydrolase (periplasm, n-C12:0) | Cardiolipin (tetradodecanoyl, n-C12:0) + H2O → H+ + 1,2-didodecanoyl-sn-glycerol 3-phosphate + Phosphatidylglycerol (didodecanoyl, n-C12:0) | periplasm | - | - | -
PAPA120pp: Phosphatidate phosphatase (periplasmic, n-C12:0) | H2O + 1,2-didodecanoyl-sn-glycerol 3-phosphate → 1,2-Diacyl-sn-glycerol (didodecanoyl, n-C12:0) + Phosphate | periplasm | - | pgpB | -
PLIPA2A120pp: Phospholipase A2 (phosphatidate, n-C12:0) (periplasm) | H2O + 1,2-didodecanoyl-sn-glycerol 3-phosphate → 1-dodecanoyl-sn-glycerol 3-phosphate + Dodecanoate (n-C12:0) + H+ | periplasm | 3.1.1.4 | pldA | -
LPLIPAL1A120pp: Lysophospholipase L1 (2-acylglycerophosphotidate, n-C12:0) (periplasm) | 1-dodecanoyl-sn-glycerol 3-phosphate + H2O → Dodecanoate (n-C12:0) + Glycerol 3-phosphate + H+ | periplasm | 3.1.1.5 | tesA | -
PLIPA1A120pp: Phospholipase A1 (phosphatidate, n-C12:0) (periplasm) | H2O + 1,2-didodecanoyl-sn-glycerol 3-phosphate → 2-dodecanoyl-sn-glycerol 3-phosphate + Dodecanoate (n-C12:0) | periplasm | 3.1.1.32 | pldA | -
PLIPA2G120pp: Phospholipase A2 (phosphatidylglycerol, n-C12:0) (periplasm) | H2O + Phosphatidylglycerol (didodecanoyl, n-C12:0) → 1-Acyl-sn-glycero-3-phosphoglycerol (n-C12:0) + Dodecanoate (n-C12:0) + H+ | periplasm | - | pldA | -
LPLIPAL1G120pp: Lysophospholipase L1 (2-acylglycerophosphoglycerol, n-C12:0) (periplasm) | 1-Acyl-sn-glycero-3-phosphoglycerol (n-C12:0) + H2O → Dodecanoate (n-C12:0) + Glycerophosphoglycerol + H+ | periplasm | - | tesA | -
GPDDA4pp: Glycerophosphodiester phosphodiesterase (Glycerophosphoglycerol) | Glycerophosphoglycerol + H2O → Glycerol 3-phosphate + Glycerol + H+ | periplasm | 3.1.4.46 | glpQ | -
CLPNS160pp: Cardiolipin synthase (periplasmic, n-C16:0) | 2 Phosphatidylglycerol (dihexadecanoyl, n-C16:0) ⇌ Cardiolipin (tetrahexadecanoyl, n-C16:0) + Glycerol | periplasm | - | ybhO or cls | -
CLPNH160pp: Cardiolipin hydrolase (periplasm, n-C16:0) | Cardiolipin (tetrahexadecanoyl, n-C16:0) + H2O → H+ + 1,2-dihexadecanoyl-sn-glycerol 3-phosphate + Phosphatidylglycerol (dihexadecanoyl, n-C16:0) | periplasm | - | - | -
PAPA160pp: Phosphatidate phosphatase (periplasmic, n-C16:0) | H2O + 1,2-dihexadecanoyl-sn-glycerol 3-phosphate → 1,2-Diacyl-sn-glycerol (dihexadecanoyl, n-C16:0) + Phosphate | periplasm | 3.1.3.4 | pgpB | -
PLIPA2A160pp: Phospholipase A2 (phosphatidate, n-C16:0) (periplasm) | H2O + 1,2-dihexadecanoyl-sn-glycerol 3-phosphate → 1-hexadecanoyl-sn-glycerol 3-phosphate + H+ + Hexadecanoate (n-C16:0) | periplasm | 3.1.1.4 | pldA | -
LPLIPAL1A160pp: Lysophospholipase L1 (2-acylglycerophosphotidate, n-C16:0) (periplasm) | 1-hexadecanoyl-sn-glycerol 3-phosphate + H2O → Glycerol 3-phosphate + H+ + Hexadecanoate (n-C16:0) | periplasm | 3.1.1.5 | tesA | -
PLIPA1A160pp: Phospholipase A1 (phosphatidate, n-C16:0) (periplasm) | H2O + 1,2-dihexadecanoyl-sn-glycerol 3-phosphate → 2-hexadecanoyl-sn-glycerol 3-phosphate + Hexadecanoate (n-C16:0) | periplasm | 3.1.1.32 | pldA | -
PLIPA2G160pp: Phospholipase A2 (phosphatidylglycerol, n-C16:0) (periplasm) | H2O + Phosphatidylglycerol (dihexadecanoyl, n-C16:0) → 1-Acyl-sn-glycero-3-phosphoglycerol (n-C16:0) + H+ + Hexadecanoate (n-C16:0) | periplasm | - | pldA | -
LPLIPAL1G160pp: Lysophospholipase L1 (2-acylglycerophosphoglycerol, n-C16:0) (periplasm) | 1-Acyl-sn-glycero-3-phosphoglycerol (n-C16:0) + H2O → Glycerophosphoglycerol + H+ + Hexadecanoate (n-C16:0) | periplasm | - | tesA | -
PLIPA1G160pp: Phospholipase A1 (phosphatidylglycerol, n-C16:0) (periplasm) | H2O + Phosphatidylglycerol (dihexadecanoyl, n-C16:0) → 2-Acyl-sn-glycero-3-phosphoglycerol (n-C16:0) + H+ + Hexadecanoate (n-C16:0) | periplasm | - | pldA | -
CLPNS161pp: Cardiolipin synthase (periplasmic, n-C16:1) | 2 Phosphatidylglycerol (dihexadec-9-enoyl, n-C16:1) ⇌ Cardiolipin (tetrahexadec-9-enoyl, n-C16:1) + Glycerol | periplasm | - | cls or ybhO | -
CLPNH161pp: Cardiolipin hydrolase (periplasm, n-C16:1) | Cardiolipin (tetrahexadec-9-enoyl, n-C16:1) + H2O → H+ + 1,2-dihexadec-9-enoyl-sn-glycerol 3-phosphate + Phosphatidylglycerol (dihexadec-9-enoyl, n-C16:1) | periplasm | - | - | -
PAPA161pp: Phosphatidate phosphatase (periplasmic, n-C16:1) | H2O + 1,2-dihexadec-9-enoyl-sn-glycerol 3-phosphate → 1,2-Diacyl-sn-glycerol (dihexadec-9-enoyl, n-C16:1) + Phosphate | periplasm | - | pgpB | -
PLIPA2A161pp: Phospholipase A2 (phosphatidate, n-C16:1) (periplasm) | H2O + 1,2-dihexadec-9-enoyl-sn-glycerol 3-phosphate → 1-hexadec-9-enoyl-sn-glycerol 3-phosphate + H+ + Hexadecenoate (n-C16:1) | periplasm | - | pldA | -
LPLIPAL1A161pp: Lysophospholipase L1 (2-acylglycerophosphotidate, n-C16:1) (periplasm) | 1-hexadec-9-enoyl-sn-glycerol 3-phosphate + H2O → Glycerol 3-phosphate + H+ + Hexadecenoate (n-C16:1) | periplasm | - | tesA | -
PLIPA1A161pp: Phospholipase A1 (phosphatidate, n-C16:1) (periplasm) | H2O + 1,2-dihexadec-9-enoyl-sn-glycerol 3-phosphate → 2-hexadec-9-enoyl-sn-glycerol 3-phosphate + Hexadecenoate (n-C16:1) | periplasm | - | pldA | -
PLIPA2G161pp: Phospholipase A2 (phosphatidylglycerol, n-C16:1) (periplasm) | H2O + Phosphatidylglycerol (dihexadec-9-enoyl, n-C16:1) → 1-Acyl-sn-glycero-3-phosphoglycerol (n-C16:1) + H+ + Hexadecenoate (n-C16:1) | periplasm | - | pldA | -
LPLIPAL1G161pp: Lysophospholipase L1 (2-acylglycerophosphoglycerol, n-C16:1) (periplasm) | 1-Acyl-sn-glycero-3-phosphoglycerol (n-C16:1) + H2O → Glycerophosphoglycerol + H+ + Hexadecenoate (n-C16:1) | periplasm | - | tesA | -
PLIPA1G161pp: Phospholipase A1 (phosphatidylglycerol, n-C16:1) (periplasm) | H2O + Phosphatidylglycerol (dihexadec-9-enoyl, n-C16:1) → 2-Acyl-sn-glycero-3-phosphoglycerol (n-C16:1) + H+ + Hexadecenoate (n-C16:1) | periplasm | - | pldA | -
CLPNS180pp: Cardiolipin synthase (periplasmic, n-C18:0) | 2 Phosphatidylglycerol (dioctadecanoyl, n-C18:0) ⇌ Cardiolipin (tetraoctadecanoyl, n-C18:0) + Glycerol | periplasm | - | ybhO or cls | -
CLPNH180pp: Cardiolipin hydrolase (periplasm, n-C18:0) | Cardiolipin (tetraoctadecanoyl, n-C18:0) + H2O → H+ + 1,2-dioctadecanoyl-sn-glycerol 3-phosphate + Phosphatidylglycerol (dioctadecanoyl, n-C18:0) | periplasm | - | - | -
PAPA180pp: Phosphatidate phosphatase (periplasmic, n-C18:0) | H2O + 1,2-dioctadecanoyl-sn-glycerol 3-phosphate → 1,2-Diacyl-sn-glycerol (dioctadecanoyl, n-C18:0) + Phosphate | periplasm | - | pgpB | -
PLIPA2A180pp: Phospholipase A2 (phosphatidate, n-C18:0) (periplasm) | H2O + 1,2-dioctadecanoyl-sn-glycerol 3-phosphate → 1-octadecanoyl-sn-glycerol 3-phosphate + H+ + Octadecanoate (n-C18:0) | periplasm | 3.1.1.4 | pldA | -
LPLIPAL1A180pp: Lysophospholipase L1 (2-acylglycerophosphotidate, n-C18:0) (periplasm) | 1-octadecanoyl-sn-glycerol 3-phosphate + H2O → Glycerol 3-phosphate + H+ + Octadecanoate (n-C18:0) | periplasm | 3.1.1.5 | tesA | -
PLIPA1A180pp: Phospholipase A1 (phosphatidate, n-C18:0) (periplasm) | H2O + 1,2-dioctadecanoyl-sn-glycerol 3-phosphate → 2-octadecanoyl-sn-glycerol 3-phosphate + Octadecanoate (n-C18:0) | periplasm | 3.1.1.32 | pldA | -
PLIPA2G180pp: Phospholipase A2 (phosphatidylglycerol, n-C18:0) (periplasm) | H2O + Phosphatidylglycerol (dioctadecanoyl, n-C18:0) → 1-Acyl-sn-glycero-3-phosphoglycerol (n-C18:0) + H+ + Octadecanoate (n-C18:0) | periplasm | - | pldA | -
LPLIPAL1G180pp: Lysophospholipase L1 (2-acylglycerophosphoglycerol, n-C18:0) (periplasm) | 1-Acyl-sn-glycero-3-phosphoglycerol (n-C18:0) + H2O → Glycerophosphoglycerol + H+ + Octadecanoate (n-C18:0) | periplasm | - | tesA | -
PLIPA1G180pp: Phospholipase A1 (phosphatidylglycerol, n-C18:0) (periplasm) | H2O + Phosphatidylglycerol (dioctadecanoyl, n-C18:0) → 2-Acyl-sn-glycero-3-phosphoglycerol (n-C18:0) + H+ + Octadecanoate (n-C18:0) | periplasm | - | pldA | -
CLPNS181pp: Cardiolipin synthase (periplasmic, n-C18:1) | 2 Phosphatidylglycerol (dioctadec-11-enoyl, n-C18:1) ⇌ Cardiolipin (tetraoctadec-11-enoyl, n-C18:1) + Glycerol | periplasm | - | ybhO or cls | -
CLPNH181pp: Cardiolipin hydrolase (periplasm, n-C18:1) | Cardiolipin (tetraoctadec-11-enoyl, n-C18:1) + H2O → H+ + 1,2-dioctadec-11-enoyl-sn-glycerol 3-phosphate + Phosphatidylglycerol (dioctadec-11-enoyl, n-C18:1) | periplasm | - | - | -
PAPA181pp: Phosphatidate phosphatase (periplasmic, n-C18:1) | H2O + 1,2-dioctadec-11-enoyl-sn-glycerol 3-phosphate → 1,2-Diacyl-sn-glycerol (dioctadec-11-enoyl, n-C18:1) + Phosphate | periplasm | - | pgpB | -
PLIPA2A181pp: Phospholipase A2 (phosphatidate, n-C18:1) (periplasm) | H2O + 1,2-dioctadec-11-enoyl-sn-glycerol 3-phosphate → 1-octadec-11-enoyl-sn-glycerol 3-phosphate + H+ + Octadecenoate (n-C18:1) | periplasm | - | pldA | -
LPLIPAL1A181pp: Lysophospholipase L1 (2-acylglycerophosphotidate, n-C18:1) (periplasm) | 1-octadec-11-enoyl-sn-glycerol 3-phosphate + H2O → Glycerol 3-phosphate + H+ + Octadecenoate (n-C18:1) | periplasm | - | tesA | -
PLIPA1A181pp: Phospholipase A1 (phosphatidate, n-C18:1) (periplasm) | H2O + 1,2-dioctadec-11-enoyl-sn-glycerol 3-phosphate → 2-octadec-11-enoyl-sn-glycerol 3-phosphate + Octadecenoate (n-C18:1) | periplasm | - | pldA | -
PLIPA2G181pp: Phospholipase A2 (phosphatidylglycerol, n-C18:1) (periplasm) | H2O + Phosphatidylglycerol (dioctadec-11-enoyl, n-C18:1) → 1-Acyl-sn-glycero-3-phosphoglycerol (n-C18:1) + H+ + Octadecenoate (n-C18:1) | periplasm | - | pldA | -
LPLIPAL1G181pp: Lysophospholipase L1 (2-acylglycerophosphoglycerol, n-C18:1) (periplasm) | 1-Acyl-sn-glycero-3-phosphoglycerol (n-C18:1) + H2O → Glycerophosphoglycerol + H+ + Octadecenoate (n-C18:1) | periplasm | - | tesA | -
PLIPA1G181pp: Phospholipase A1 (phosphatidylglycerol, n-C18:1) (periplasm) | H2O + Phosphatidylglycerol (dioctadec-11-enoyl, n-C18:1) → 2-Acyl-sn-glycero-3-phosphoglycerol (n-C18:1) + H+ + Octadecenoate (n-C18:1) | periplasm | - | pldA | -
CLPNS140pp: Cardiolipin synthase (periplasmic, n-C14:0) | 2 Phosphatidylglycerol (ditetradecanoyl, n-C14:0) ⇌ Cardiolipin (tetratetradecanoyl, n-C14:0) + Glycerol | periplasm | - | cls or ybhO | -
CLPNH140pp: Cardiolipin hydrolase (periplasm, n-C14:0) | Cardiolipin (tetratetradecanoyl, n-C14:0) + H2O → H+ + 1,2-ditetradecanoyl-sn-glycerol 3-phosphate + Phosphatidylglycerol (ditetradecanoyl, n-C14:0) | periplasm | - | - | -
PAPA140pp: Phosphatidate phosphatase (periplasmic, n-C14:0) | H2O + 1,2-ditetradecanoyl-sn-glycerol 3-phosphate → 1,2-Diacyl-sn-glycerol (ditetradecanoyl, n-C14:0) + Phosphate | periplasm | - | pgpB | -
PLIPA2A140pp: Phospholipase A2 (phosphatidate, n-C14:0) (periplasm) | H2O + 1,2-ditetradecanoyl-sn-glycerol 3-phosphate → 1-tetradecanoyl-sn-glycerol 3-phosphate + H+ + Tetradecanoate (n-C14:0) | periplasm | 3.1.1.4 | pldA | -
LPLIPAL1A140pp: Lysophospholipase L1 (2-acylglycerophosphotidate, n-C14:0) (periplasm) | 1-tetradecanoyl-sn-glycerol 3-phosphate + H2O → Glycerol 3-phosphate + H+ + Tetradecanoate (n-C14:0) | periplasm | 3.1.1.5 | tesA | -
PLIPA1A140pp: Phospholipase A1 (phosphatidate, n-C14:0) (periplasm) | H2O + 1,2-ditetradecanoyl-sn-glycerol 3-phosphate → 2-tetradecanoyl-sn-glycerol 3-phosphate + Tetradecanoate (n-C14:0) | periplasm | 3.1.1.32 | pldA | -
PLIPA2G140pp: Phospholipase A2 (phosphatidylglycerol, n-C14:0) (periplasm) | H2O + Phosphatidylglycerol (ditetradecanoyl, n-C14:0) → 1-Acyl-sn-glycero-3-phosphoglycerol (n-C14:0) + H+ + Tetradecanoate (n-C14:0) | periplasm | - | pldA | -
LPLIPAL1G140pp: Lysophospholipase L1 (2-acylglycerophosphoglycerol, n-C14:0) (periplasm) | 1-Acyl-sn-glycero-3-phosphoglycerol (n-C14:0) + H2O → Glycerophosphoglycerol + H+ + Tetradecanoate (n-C14:0) | periplasm | - | tesA | -
PLIPA1G140pp: Phospholipase A1 (phosphatidylglycerol, n-C14:0) (periplasm) | H2O + Phosphatidylglycerol (ditetradecanoyl, n-C14:0) → 2-Acyl-sn-glycero-3-phosphoglycerol (n-C14:0) + H+ + Tetradecanoate (n-C14:0) | periplasm | - | pldA | -
CLPNS141pp: Cardiolipin synthase (periplasmic, n-C14:1) | 2 Phosphatidylglycerol (ditetradec-7-enoyl, n-C14:1) ⇌ Cardiolipin (tetratetradec-7-enoyl, n-C14:1) + Glycerol | periplasm | - | ybhO or cls | -
CLPNH141pp: Cardiolipin hydrolase (periplasm, n-C14:1) | Cardiolipin (tetratetradec-7-enoyl, n-C14:1) + H2O → H+ + 1,2-ditetradec-7-enoyl-sn-glycerol 3-phosphate + Phosphatidylglycerol (ditetradec-7-enoyl, n-C14:1) | periplasm | - | - | -
PAPA141pp: Phosphatidate phosphatase (periplasmic, n-C14:1) | H2O + 1,2-ditetradec-7-enoyl-sn-glycerol 3-phosphate → 1,2-Diacyl-sn-glycerol (ditetradec-7-enoyl, n-C14:1) + Phosphate | periplasm | - | pgpB | -
PLIPA2A141pp: Phospholipase A2 (phosphatidate, n-C14:1) (periplasm) | H2O + 1,2-ditetradec-7-enoyl-sn-glycerol 3-phosphate → 1-tetradec-7-enoyl-sn-glycerol 3-phosphate + H+ + Tetradecenoate (n-C14:1) | periplasm | 3.1.1.4 | pldA | -
LPLIPAL1A141pp: Lysophospholipase L1 (2-acylglycerophosphotidate, n-C14:1) (periplasm) | 1-tetradec-7-enoyl-sn-glycerol 3-phosphate + H2O → Glycerol 3-phosphate + H+ + Tetradecenoate (n-C14:1) | periplasm | 3.1.1.5 | tesA | -
PLIPA1A141pp: Phospholipase A1 (phosphatidate, n-C14:1) (periplasm) | H2O + 1,2-ditetradec-7-enoyl-sn-glycerol 3-phosphate → 2-tetradec-7-enoyl-sn-glycerol 3-phosphate + Tetradecenoate (n-C14:1) | periplasm | 3.1.1.32 | pldA | -
PLIPA2G141pp: Phospholipase A2 (phosphatidylglycerol, n-C14:1) (periplasm) | H2O + Phosphatidylglycerol (ditetradec-7-enoyl, n-C14:1) → 1-Acyl-sn-glycero-3-phosphoglycerol (n-C14:1) + H+ + Tetradecenoate (n-C14:1) | periplasm | - | pldA | -
LPLIPAL1G141pp: Lysophospholipase L1 (2-acylglycerophosphoglycerol, n-C14:1) (periplasm) | 1-Acyl-sn-glycero-3-phosphoglycerol (n-C14:1) + H2O → Glycerophosphoglycerol + H+ + Tetradecenoate (n-C14:1) | periplasm | - | tesA | -
PLIPA1G141pp: Phospholipase A1 (phosphatidylglycerol, n-C14:1) (periplasm) | H2O + Phosphatidylglycerol (ditetradec-7-enoyl, n-C14:1) → 2-Acyl-sn-glycero-3-phosphoglycerol (n-C14:1) + H+ + Tetradecenoate (n-C14:1) | periplasm | - | pldA | -
PLIPA1G120pp: Phospholipase A1 (phosphatidylglycerol, n-C12:0) (periplasm) | H2O + Phosphatidylglycerol (didodecanoyl, n-C12:0) → 2-Acyl-sn-glycero-3-phosphoglycerol (n-C12:0) + Dodecanoate (n-C12:0) + H+ | periplasm | - | pldA | -
PGPP140pp: Phosphatidylglycerol phosphate phosphatase (periplasm, n-C14:0) | H2O + Phosphatidylglycerophosphate (ditetradecanoyl, n-C14:0) → Phosphatidylglycerol (ditetradecanoyl, n-C14:0) + Phosphate | periplasm | - | pgpA or pgpB | -
PGPP141pp: Phosphatidylglycerol phosphate phosphatase (periplasm, n-C14:1) | H2O + Phosphatidylglycerophosphate (ditetradec-7-enoyl, n-C14:1) → Phosphatidylglycerol (ditetradec-7-enoyl, n-C14:1) + Phosphate | periplasm | - | pgpA or pgpB | -
PGPP160pp: Phosphatidylglycerol phosphate phosphatase (periplasm, n-C16:0) | H2O + Phosphatidylglycerophosphate (dihexadecanoyl, n-C16:0) → Phosphatidylglycerol (dihexadecanoyl, n-C16:0) + Phosphate | periplasm | 3.1.3.27 | pgpA or pgpB | -
PGPP161pp: Phosphatidylglycerol phosphate phosphatase (periplasm, n-C16:1) | H2O + Phosphatidylglycerophosphate (dihexadec-9-enoyl, n-C16:1) → Phosphatidylglycerol (dihexadec-9-enoyl, n-C16:1) + Phosphate | periplasm | 3.1.3.27 | pgpA or pgpB | -
PGPP180pp: Phosphatidylglycerol phosphate phosphatase (periplasm, n-C18:0) | H2O + Phosphatidylglycerophosphate (dioctadecanoyl, n-C18:0) → Phosphatidylglycerol (dioctadecanoyl, n-C18:0) + Phosphate | periplasm | 3.1.3.27 | pgpA or pgpB | -
PGPP181pp: Phosphatidylglycerol phosphate phosphatase (periplasm, n-C18:1) | H2O + Phosphatidylglycerophosphate (dioctadec-11-enoyl, n-C18:1) → Phosphatidylglycerol (dioctadec-11-enoyl, n-C18:1) + Phosphate | periplasm | 3.1.3.27 | pgpA or pgpB | -
PLIPA1E120pp: Phospholipase A1 (phosphatidylethanolamine, n-C12:0) (periplasm) | H2O + Phosphatidylethanolamine (didodecanoyl, n-C12:0) → 2-Acyl-sn-glycero-3-phosphoethanolamine (n-C12:0) + Dodecanoate (n-C12:0) + H+ | periplasm | - | pldA | -
PLIPA1E140pp: Phospholipase A1 (phosphatidylethanolamine, n-C14:0) (periplasm) | H2O + Phosphatidylethanolamine (ditetradecanoyl, n-C14:0) → 2-Acyl-sn-glycero-3-phosphoethanolamine (n-C14:0) + H+ + Tetradecanoate (n-C14:0) | periplasm | - | pldA | -
PLIPA1E141pp: Phospholipase A1 (phosphatidylethanolamine, n-C14:1) (periplasm) | H2O + Phosphatidylethanolamine (ditetradec-7-enoyl, n-C14:1) → 2-Acyl-sn-glycero-3-phosphoethanolamine (n-C14:1) + H+ + Tetradecenoate (n-C14:1) | periplasm | - | pldA | -
PLIPA1E160pp: Phospholipase A1 (phosphatidylethanolamine, n-C16:0) (periplasm) | H2O + Phosphatidylethanolamine (dihexadecanoyl, n-C16:0) → 2-Acyl-sn-glycero-3-phosphoethanolamine (n-C16:0) + H+ + Hexadecanoate (n-C16:0) | periplasm | 3.1.1.32 | pldA | -
PLIPA1E161pp: Phospholipase A1 (phosphatidylethanolamine, n-C16:1) (periplasm) | H2O + Phosphatidylethanolamine (dihexadec-9enoyl, n-C16:1) → 2-Acyl-sn-glycero-3-phosphoethanolamine (n-C16:1) + H+ + Hexadecenoate (n-C16:1) | periplasm | - | pldA | -
PLIPA1E180pp: Phospholipase A1 (phosphatidylethanolamine, n-C18:0) (periplasm) | H2O + Phosphatidylethanolamine (dioctadecanoyl, n-C18:0) → 2-Acyl-sn-glycero-3-phosphoethanolamine (n-C18:0) + H+ + Octadecanoate (n-C18:0) | periplasm | 3.1.1.32 | pldA | -
PLIPA1E181pp: Phospholipase A1 (phosphatidylethanolamine, n-C18:1) (periplasm) | H2O + Phosphatidylethanolamine (dioctadec-11-enoyl, n-C18:1) → 2-Acyl-sn-glycero-3-phosphoethanolamine (n-C18:1) + H+ + Octadecenoate (n-C18:1) | periplasm | - | pldA | -